MNXR191874: reaction in the MetaNetX namespace

Reaction: 2 monodehydro-L-ascorbate radical (MNXM1106976) + a reduced two electron carrier (MNXM36) = 2 L-ascorbate (MNXM727871) + Acceptor (MNXM8975)
Not balanced or not checked.
Compounds:
- monodehydro-L-ascorbate radical (MNXM1106976; chebi:59513), C6H6O6, charge -1, SMILES [O]C1=C([O-])C(=O)O[C@@H]1[C@@H](O)CO
- a reduced two electron carrier (MNXM36; metacycM:Donor-H2), H4*, charge 0, SMILES [H][*]([H])([H])[H]
- L-ascorbate (MNXM727871; chebi:38290), C6H7O6, charge -1, SMILES O=C1O[C@H]([C@@H](O)CO)C([O-])=C1O
- Acceptor (MNXM8975; keggC:C00028)

The same reaction in each source database:
- MetaCyc RXN-10981: an oxidized electron carrier + 2 L-ascorbate + 2 H+ => a reduced two electron carrier + 2 monodehydroascorbate radical
